Deoxy-UMP (cpd29989) in ModelSEED biochemistry

Formed in:
- H2O + dUTP <=> PPi + Deoxy-UMP (rxn34041, EC 3.6.1.23)
Consumed in:
- 5-10-Methylenetetrahydrofolate + Deoxy-UMP <=> Dihydrofolate + Deoxy-TMP (rxn34042, EC 2.1.1.45)